(Chol-P-GalNAc)-(Chol-P-GalNAc)-(Rib-ol)-P-Glc-AATGal-PP-undecaprenol (cpd33866) in ModelSEED biochemistry

formula C100H175N6O38P5, charge -2, mass 2224.369; SMILES CC(=O)N[C@H]1[C@@H](O[C@H]2[C@@H](O)[C@@H](COP(=O)([O-])OCC[N+](C)(C)C)O[C@@H](OC[C@H](O)[C@H](O)[C@H](O)COP(=O)([O-])OC[C@H]3O[C@@H](O[C@H]4[C@@H]([NH3+])[C@@H](C)O[C@@H](OP(=O)([O-])OP(=O)([O-])OC/C=C(/C)CC/C=C(/C)CC/C=C(/C)CC/C=C(/C)CC/C=C(/C)CC/C=C(/C)CC/C=C(/C)CC/C=C(/C)CC/C=C(\C)CC/C=C(\C)CCC=C(C)C)[C@@H]4NC(C)=O)[C@H](O)[C@@H](O)[C@@H]3O)[C@@H]2NC(C)=O)O[C@H](COP(=O)([O-])OCC[N+](C)(C)C)[C@H](O)[C@@H]1O; InChIKey QZQSZMDNWIMIJL-PSMXOYOXSA-L

Synonyms: [6-O-(choline-phospho)-N-acetyl-alpha-D-galactosaminyl]-(1->3)-[6-O-(choline-phospho)-N-acetyl-beta-D-galactosaminyl]-[6-O-(phosphoribitol)]-beta-D-glucosyl-(1->3)-2-acetamido-4-amino-2,4,6-trideoxy-beta-D-galactosyl-diphospho-ditrans,octacis-undecaprenol

MetaCyc CPD-19328

Formed in:
- CDPcholine + (Chol-P-GalNAc)-GalNAc-(Rib-ol)-P-Glc-AATGal-PP-undecaprenol <=> CMP + H+ + (Chol-P-GalNAc)-(Chol-P-GalNAc)-(Rib-ol)-P-Glc-AATGal-PP-undecaprenol (rxn42945)
Consumed in:
- (Chol-P-GalNAc)-(Chol-P-GalNAc)-(Rib-ol)-P-Glc-AATGal-PP-undecaprenol <=> 2 H+ + 2 Bactoprenyl diphosphate + CPD-19329 (rxn40792)
- 2 (Chol-P-GalNAc)-(Chol-P-GalNAc)-(Rib-ol)-P-Glc-AATGal-PP-undecaprenol <=> H+ + Bactoprenyl diphosphate + CPD-19329 (rxn57893)